a 2-lyso-(N-arachidonoyl)ethanolamine plasmalogen (cpd45185) in ModelSEED biochemistry

formula C27H44NO7PR, charge -1; SMILES */C=C/OC[C@@H](O)COP(=O)([O-])OCCNC(=O)CCC/C=C\C/C=C\C/C=C\C/C=C\CCCCC

Synonyms: a (1-alkenyl-glycero-3-phospho-(N-arachidonoyl)ethanolamine; a 1-Z-alkenyl-glycerophospho-(N-arachidonoyl)ethanolamine; a 2-lysoplasmenyl-(N-arachidonoyl)ethanolamine; an O-1-Z-alk-1-enyl-sn-glycero-3-phospho-(N-arachidonoyl)ethanolamine

MetaCyc 2-Lyso-N-Arachidonoyl-Plasmalogens

Formed in:
- H2O + an N-(arachidonoyl)ethanolamine plasmalogen <=> Fatty-Acids + a 2-lyso-(N-arachidonoyl)ethanolamine plasmalogen (rxn57415)
Consumed in:
- H2O + a 2-lyso-(N-arachidonoyl)ethanolamine plasmalogen <=> H+ + Anandamide + 1-Alkenyl-phosphoglycerol (rxn60307)